Organism: Homo sapiens

Regulation collected from pathway and interaction resources:
AZIN1 (Antizyme inhibitor 1) inhibits [this gene product] [HINT, Wang; PMID 18062773, 26305948, 26496610, 33961781]
Signalling regulators without a cited paper, each activates [this gene product]: AURKAIP1 [Wang]
AR (Androgen receptor) regulates transcription of [this gene product] [HTRIdb; PMID 20610535]
Binding partners, no direction known: ATXN1 [HPRD, SPIKE; PMID 16713569]; ODC1 [BioGRID, HINT, HPRD, SPIKE; PMID 12359729, 18062773, 26305948, 26443277, 26496610, 8185631, 16713569]

Intercellular roles and location: intracellular

Target: OAZ1
Identifier: P54368
Protein name: Ornithine decarboxylase antizyme 1